(Gal)2 (GalNAc)2 (LFuc)1 (Neu5Gc)4
KEGG glycan G02709

Properties
* Mass: 2123.9
* Composition: (Gal)2 (GalNAc)2 (LFuc)1 (Neu5Gc)4

Cross-references
* CCSD
* GlyTouCan: G63406KI
* JCGGDB: JCGG-STR009683
